Relations of Homo sapiens WEE2 in Comparative Toxicogenomics Database, through Pathway Commons

WEE2 is affected by benzo[a]pyrene [PMID 27901495]; leflunomide [PMID 28988120]; paracetamol [PMID 26690555].